LZTR1 (Homo sapiens): relations recorded in Comparative Toxicogenomics Database
This database curates links between chemicals and genes. Its gene-to-gene pairs are inferred by rule, often only because both genes are linked to the same chemical, so the cited papers may not show a direct effect.

LZTR1 is affected by (-)-epigallocatechin 3-gallate [PMID 22079256]; CGP 52608 [PMID 28238834]; Resveratrol [PMID 23557933]; aristolochic acid A [PMID 33212167]; asbestos [PMID 17297452]; benzo[a]pyrene [PMID 27901495]; cadmium atom [PMID 24376830]; geraniol [PMID 27683099]; potassium chromate [PMID 22079256]; quercetin [PMID 21632981]; valproic acid [PMID 29154799].
LZTR1 is in a complex with RORA.